Curated chemical-gene interactions, Comparative Toxicogenomics Database
Organism: Danio rerio

The compound results in decreased expression of:
- hnf4a, prox1a (PMID 26505118)

The compound results in decreased expression of mRNA:
- ptch2 (PMID 24973920)

Effects on cell and tissue processes:
- the compound results in decreased cell population proliferation, in Hepatocytes (PMID 26505118)
- MYCA protein inhibits the reaction [the compound results in decreased cell population proliferation], in Hepatocytes (PMID 26505118)
- the compound results in decreased liver regeneration, in Liver (PMID 26505118)

Compound: (+)-JQ1 compound (MeSH C561695)
